# The Toxoplasma Parasitophorous Vacuole Translocon of Exported Proteins (T-TEX) Family (TC 9.A.67)

Transporter Classification Database family. Class 9: Incompletely Characterized Transport Systems; subclass 9.A: Recognized transporters of unknown biochemical mechanism.

The Toxoplasma Parasitophorous Vacuole Translocon of Exported Proteins (T-TEX) Family

The T-TEX complex in the parsitophorous vacuole membrane consists of 3 known proteins, MYR1, MYR2 and MYR3 (Marino et al. 2018). These proteins do not show appreciable sequence similarity with the members of the P (Plasmodium)-TEX family (TC# 3.A.26).

Toxoplasma gondii is an obligate intracellular parasite that can infect virtually all nucleated cells in warm-blooded animals. The ability of Toxoplasma tachyzoites to infect and successfully manipulate its host is dependent on its ability to transport "GRA" proteins that originate in unique secretory organelles called dense granules into the host cell in which they reside (Marino et al. 2018). GRAs have diverse roles in Toxoplasma's intracellular lifecycle, including co-opting crucial host cell functions and proteins, such as the cell cycle, c-Myc and p38 MAP kinase. Some of these GRA proteins, such as GRA16 and GRA24, are secreted into the parasitophorous vacuole (PV) within which Toxoplasma replicates and are transported across the PV membrane (PVM) into the host cell. The MyR1, 2 and 3 proteins have been implicated in this process (Marino et al. 2018).